Curated chemical-gene interactions, Comparative Toxicogenomics Database
Organism: Rattus norvegicus

The compound results in increased cleavage of protein:
- Casp7, Casp8, Parp1 (PMID 33922211)

The compound results in increased expression of protein:
- Ddit3, Hspa5 (PMID 33922211)

The compound affects the expression of mRNA:
- Esr2, Fos (PMID 20435109)

The compound results in increased degradation of protein:
- Casp12 (PMID 33922211)

Interactions in context:
- 4-phenylbutyric acid inhibits the reaction [the compound results in increased degradation of CASP12 protein] (PMID 33922211)
- the compound results in increased activity of and results in increased cleavage of CASP3 protein (PMID 33922211)
- 4-phenylbutyric acid inhibits the reaction [the compound results in increased activity of and results in increased cleavage of CASP3 protein] (PMID 33922211)
- dorsomorphin inhibits the reaction [the compound results in increased cleavage of CASP3 protein] (PMID 33922211)
- pyrazolanthrone inhibits the reaction [the compound results in increased cleavage of CASP3 protein] (PMID 33922211)
- 4-phenylbutyric acid inhibits the reaction [the compound results in increased cleavage of CASP7 protein] (PMID 33922211)
- dorsomorphin inhibits the reaction [the compound results in increased cleavage of CASP7 protein] (PMID 33922211)
- pyrazolanthrone inhibits the reaction [the compound results in increased cleavage of CASP7 protein] (PMID 33922211)
- 4-phenylbutyric acid inhibits the reaction [the compound results in increased expression of DDIT3 protein] (PMID 33922211)
- dorsomorphin inhibits the reaction [the compound results in increased expression of DDIT3 protein] (PMID 33922211)
- pyrazolanthrone inhibits the reaction [the compound results in increased expression of DDIT3 protein] (PMID 33922211)
- 4-phenylbutyric acid inhibits the reaction [the compound results in increased expression of HSPA5 protein] (PMID 33922211)
- dorsomorphin inhibits the reaction [the compound results in increased expression of HSPA5 protein] (PMID 33922211)
- pyrazolanthrone inhibits the reaction [the compound results in increased expression of HSPA5 protein] (PMID 33922211)
- the compound inhibits the reaction [Glucose results in increased secretion of INS1 protein] (PMID 33922211)

Effects on cell and tissue processes:
- the compound results in decreased cellular metabolic process, in Insulin-Secreting Cells, Cell Line (PMID 33922211)
- 4-phenylbutyric acid inhibits the reaction [the compound results in decreased cellular metabolic process], in Insulin-Secreting Cells, Cell Line (PMID 33922211)
- dorsomorphin inhibits the reaction [the compound results in decreased cellular metabolic process], in Insulin-Secreting Cells, Cell Line (PMID 33922211)
- pyrazolanthrone inhibits the reaction [the compound results in decreased cellular metabolic process], in Insulin-Secreting Cells, Cell Line (PMID 33922211)
- the compound results in decreased nitrate metabolic process, in Endothelial Cells (PMID 36587891)

Compound: 4-methyl-2,4-bis(4-hydroxyphenyl)pent-1-ene (MeSH C504750)
